MNXR162941: Transport of Cis-5, 8-Tetradecadienoic Acid, Active Transport

Reaction: H(+) [side 1] + ADP [side 1] + 5,8-Tetradecadienoic acid [side 2] + phosphate [side 1] = ATP [side 1] + 5,8-Tetradecadienoic acid [side 1] + H2O [side 1]
Mass and charge balanced. Transport between compartments.

The same reaction in each source database:
- BiGG TETDECA511ACt (Transport of Cis-5, 8-Tetradecadienoic Acid, Active Transport): ADP C10H12N5O10P2 [cytosol] + H+ [cytosol] + Phosphate [cytosol] + Cia-5,8, Tetradecadienoic Acid [extracellular] = ATP C10H12N5O13P3 [cytosol] + H2O H2O [cytosol] + Cia-5,8, Tetradecadienoic Acid [cytosol]
- VMH TETDECA511ACt: Water [cytosol] + ATP [cytosol] + Cia-5,8, Tetradecadienoic Acid [cytosol] => h [cytosol] + ADP [cytosol] + hydrogenphosphate [cytosol] + Cia-5,8, Tetradecadienoic Acid [extracellular]
